Pathway: UMP biosynthesis via de novo pathway
Organism: Actinobacillus succinogenes (strain ATCC 55618 / DSM 22257 / CCUG 43843 / 130Z)

Class: Pyrimidine metabolism

Sub-pathway: orotate from (S)-dihydroorotate (quinone route)
Step 1 of 1: Dihydroorotate dehydrogenase (quinone), gene pyrD (Asuc_1385), UniProt A6VP48, EC 1.3.5.2
  (S)-dihydroorotate + a quinone = orotate + a quinol [RHEA:30187]
  Cofactors: FMN
  Location: Cell membrane; Peripheral membrane protein
  Evidence for the pathway: by sequence model

Sub-pathway: UMP from orotate
Step 1 of 2: Orotate phosphoribosyltransferase, gene pyrE (Asuc_0421), UniProt A6VLF2, EC 2.4.2.10
  orotidine 5'-phosphate + diphosphate = orotate + 5-phospho-alpha-D-ribose 1-diphosphate [RHEA:10380]
  Cofactors: Mg(2+)
  Function: Catalyzes the transfer of a ribosyl phosphate group from 5-phosphoribose 1-diphosphate to orotate, leading to the formation of orotidine monophosphate (OMP).
  Evidence for the pathway: by sequence model
Step 2 of 2: Orotidine 5'-phosphate decarboxylase, gene pyrF (Asuc_1548), UniProt A6VPK5, EC 4.1.1.23
  orotidine 5'-phosphate + H(+) = UMP + CO2 [RHEA:11596]
  Function: Catalyzes the decarboxylation of orotidine 5'-monophosphate (OMP) to uridine 5'-monophosphate (UMP).
  Evidence for the pathway: by sequence model
